Specification of cell fate in the mammalian cochlea
Specification of cell fate in the mammalian cochlea. Elizabeth C. Driver, et al. Birth Defects Res C Embryo Today. ;87(3):212-221. PMC2774738, F3

Lineages are indicated with black arrows, inductive interactions are marked with green arrows, and inhibitory interactions are marked in red. Briefly, the Notch signaling pathway, along with Sox2 and Eya1, is believed to direct otocyst cells towards a prosensory fate. Next, an undetermined number of prosensory cells become positive for Atoh1, possibly through activation of Fgfr1. Sox2 and Id1, 2, and 3 act to limit the number of cells that become Atoh1 positive. Cells that have begun to develop as hair cells express Jag2, Dll1, and Dll3, leading to activation of Notch1 and the downstream targets Hes1, Hes5, Hey1, Hey2, and Heyl in neighboring prosensory cells. Notch activation inhibits these cells from developing as hair cells. At the same time, hair cells also generate largely unknown inductive signals that recruit neighboring cells to develop as supporting cells. Pillar cell formation is dependent on an inductive interaction between Fgf8, expressed in inner hair cells, and Fgfr3, expressed in progenitor cells, possibly acting through Hey2. Finally, activation of the Hedgehog pathway, possibly mediated through expression of Shh in neuroblasts, acts to inhibit non-sensory cells from moving into the prosensory lineage.

Automatic matches of the figure's words to Homo sapiens gene names (unchecked): BMP4, JAG1, HEY2, HEY1, HES1, LFNG, EYA1, SOX2, GLI3, FGFR1, FGF20, HES5, HEY, ATOH1, SHH, ID3, ID2, ID1, JAG2, FGF8, FGFR3
